ITGA2B: innate immunity interactions
Curated in InnateDB. Organism: Homo sapiens.

- IL7R interacts with ITGA2B (physical association). anti bait coimmunoprecipitation, CD4-positive helper T cell, PMID 20167604
- STAT6 interacts with ITGA2B (physical association; ITGA2B dna). chromatin immunoprecipitation assay, megakaryocyte, acute megakaryocytic leukemia cell line, PMID 20652946